# INO4 regulon (part 2 of 2)

Organism: Saccharomyces cerevisiae S288c
Source: YEASTRACT+
Targets: 2449 genes: 1170 with DNA binding evidence, 1657 with expression evidence, 378 with both
Sign: positive means that the factor raises the gene's expression

Microarray analysis - wt vs TF mutant (indirect evidence; Santiago 2003, PMID 12871953). Strain BY4741. Condition: 30.C ; earl-log phase; Minimal medium (1.7% yeast nitrogen base lacking inositol, 5% ammonium sulfate, 2% dextrose, 50 M inositol, and 1 mM choline). Genes negatively regulated (6):
MTH1, RTS3, RTA1, MMP1, UGA2, MNC1

Microarray analysis - WT vs TF Deletion (indirect evidence; Santiago 2003, PMID 12871953). Strain BY4741. Condition: Grown overnight in SDI50 (1.7% yeast nitrogen base lacking inositol, 5% ammonium sulfate, 2% dextrose, 50 μM inositol, and 1 mM choline), after which diluted and grown in SDI50 at 30 °C to an absorbance of 0.7 at 600 nm. Transcription factor gene deletion. Genes negatively regulated (4):
AMS1, TPO2, DUR3, DAN1

Northern blot - wt vs TF mutant (indirect evidence; Schüller 1992, PMID 1461729). Strain S288c. Condition: SCD + 3 µM inositol/choline. Genes positively regulated (2):
FAS1, FAS2

lacZ - wt vs TF mutant (indirect evidence; Schüller 1992, PMID 1461729). Strain S288c. Condition: YPD medium; mid-log phase. Genes positively regulated (1):
INO4

CAT - wt vs TF mutant (indirect evidence; Almaguer 2004, PMID 15145930). Strain S288c. Condition: Without inositol 0,2mM KH2PO4. Genes positively regulated (1):
GIT1

lacZ - wt vs TF mutant (indirect evidence; Kersting 2004, PMID 15201274). Strain S288c. Condition: inositol-depleted medium - low constitutive EKI1 expression; cells grown to mid log phase. Genes positively regulated (1):
EKI1

lacZ - wt vs TF mutant (indirect evidence; Hoppen 2005, PMID 16034810). Strain JS91.15-9. Condition: Depressing conditions: 5 microM . inositol +5 microM choline. Genes negatively regulated (2):
OLE1, URA7

lacZ - wt vs TF mutant (indirect evidence; Hoppen 2005, PMID 16034810). Strain JS91.15-9. Condition: Repressing conditions: 200 microM inositol +2mM choline. Genes negatively regulated (1):
OLE1

lacZ - wt vs TF mutant (indirect evidence; Hoppen 2005, PMID 16034810). Strain JS91.15-9. Condition: Depressing conditions: 5 microM . inositol +5 microM choline. Genes positively regulated (8):
VHT1, ARG4, ERG20, INO1, URA8, FAR8, RSF1, GPD2

lacZ - wt vs TF mutant (indirect evidence; Hoppen 2005, PMID 16034810). Strain JS91.15-9. Condition: Repressing conditions: 200 microM inositol +2mM choline. Genes positively regulated (9):
VHT1, ARG4, ERG20, INO1, URA8, FAR8, RSF1, GPD2, URA7

Northern blot - wt vs TF mutant (indirect evidence; Reynolds 2006, PMID 16896211). Strain S288c. Condition: Solid growth medium. Genes negatively regulated (1):
FLO11

lacZ - wt vs TF mutant (indirect evidence; Soto 2008, PMID 18276583). Strain S288c. Condition: zinc depletion (inositol-containing medium). Genes positively regulated (1):
CKI1

CAT - wt vs TF mutant (indirect evidence; Jani 2008, PMID 19019152). Strain S288c. Condition: presence or absence of inositol and choline. Genes positively regulated (1):
PIS1

lacZ - wt vs TF mutant (indirect evidence; Chen 2010, PMID 20162531). Strain BY4742. Condition: CIT2-lacZ reporter gene was transformed into a wt vs isogenic bHLH knock-out RO+ strains (DELTAino4 with mitochondrial DNA). CIT2-lacZ expression was assayed from cultures grown in the absence (I-C-) or presence of inositol and choline (I+C+) containing either low-phosphate (Pi low) or high-phosphate (Pi high). The I-C- medium contained 10 microM inositol to allow for growth of this inositol auxotrophs. Genes negatively regulated (1):
CIT2

lacZ - wt vs TF mutant (indirect evidence; Chen 2010, PMID 20162531). Strain BY4742. Condition: RTG3-cat reporter gene was transformed into a wt vs isogenic bHLH knock-out RO+ strains (DELTAino4 with mitochondrial DNA). CIT2-lacZ expression was assayed from cultures grown in the absence (I-C-) or presence of inositol and choline (I+C+) containing either low-phosphate (Pi low) or high-phosphate (Pi high). The I-C- medium contained 10 microM inositol to allow for growth of this inositol auxotrophs. Genes negatively regulated (1):
RTG3

lacZ - wt vs TF mutant (indirect evidence; Chen 2010, PMID 20162531). Strain BY4742. Condition: RTG3-cat reporter gene was transformed into a wt vs isogenic bHLH knock-out RO+ strains (DELTAino4 without mitochondrial DNA). CIT2-lacZ expression was assayed from cultures grown in the absence (I-C-) or presence of inositol and choline (I+C+) containing either low-phosphate (Pi low) or high-phosphate (Pi high). The I-C- medium contained 10 microM inositol to allow for growth of this inositol auxotrophs. Genes positively regulated (1):
RTG3

RT-PCR - wt vs TF mutant (indirect evidence; Shetty 2013, PMID 23174187). Strain S288c. Condition: complete synthetic medium containing 10 μM or 75 μM inositol. Genes negatively regulated (1):
SNA3

RT-PCR - wt vs TF mutant (indirect evidence; Shetty 2013, PMID 23174187). Strain S288c. Condition: complete synthetic medium lacking inositol. Genes negatively regulated (1):
SNA3

RT-PCR - wt vs TF mutant (indirect evidence; Gururaj 2013, PMID 23737533). Strain S288c. Condition: Inositol depletion. Genes positively regulated (1):
INO1

Western blot - wt vs TF mutant (indirect evidence; Gururaj 2013, PMID 23737533). Strain S288c. Condition: 1 g/ml tunicamycin. Genes positively regulated (1):
ORM2

lacZ - wt vs TF mutant (indirect evidence; Pascual 2013, PMID 24196957). Strain S288c. Condition: YEPD medium  or SC medium supp. with 2% glucose. Genes negatively regulated (1):
PAH1

RNA-seq - wt vs TF mutant (indirect evidence; Zhu 2015, PMID 26245832). Strain S288c. Condition: YPA. Genes positively regulated (6):
YAL066W, PAU3, YLR311C, YPR077C, SNR14, YLR285C-A

RNA-seq - wt vs TF mutant (indirect evidence; Zhu 2015, PMID 26245832). Strain S288c. Condition: YPA. Genes negatively regulated (4):
YDR157W, YFL063W, YPR002C-A, YOL097W-A

Northern blot - wt vs TF mutant (indirect evidence; Hirsch 1986, PMID 3025587). Strain S288c. Condition: cells grown in 10 mM inositol; synthetic medium. Genes positively regulated (1):
INO1

Northern blot - wt vs TF mutant (indirect evidence; Bailis 1987, PMID 3031455). Strain S288c. Condition: inositol/choline derepressing conditions. Genes positively regulated (1):
CHO1

Western blot - wt vs TF mutant (indirect evidence; Klig 1984, PMID 6374665). Strain S288c. Condition: cells were grown in 50 uM inositol. Genes positively regulated (1):
INO1

 (Donahue 1981, PMID 7016881). Strain S288c. Genes regulated, sign not stated (1):
INO1

lacZ - wt vs TF mutant (indirect evidence; Schüller 1994, PMID 7925441). Strain S288c. Condition: SCD medium. Genes positively regulated (2):
FAS1, FAS2

Northern blot - wt vs TF mutant (indirect evidence; Hasslacher 1993, PMID 8098706). Strain S288c. Condition: cells grown to late logarithmic phase in defined medium lacking or supplemented with 75 uM inositol. Genes positively regulated (1):
ACC1

Northern blot - wt vs TF mutant (indirect evidence; Ahmed 1993, PMID 8098708). Strain S288c. Condition: cells grown to late logarithmic phase in defined medium lacking or supplemented with 75 pM inositol and 1 mM choline. Genes positively regulated (1):
ACC1

 (Li 1993, PMID 8264542). Strain S288c. Genes regulated, sign not stated (1):
HNM1

Northern blot - wt vs TF mutant (indirect evidence; Lai 1994, PMID 8294482). Strain S288c. Condition: Inositol presence. Genes positively regulated (1):
ITR1

lacZ - wt vs TF mutant (indirect evidence; Hiesinger 1997, PMID 9326360). Strain S288c. Condition: inositol/choline derepressing conditions. Genes positively regulated (1):
ACS2

lacZ - wt vs TF mutant (indirect evidence; Shen 1998, PMID 9565583). Strain S288c. Condition: Inositol presence. Genes positively regulated (1):
PGS1

lacZ - wt vs TF mutant (indirect evidence; Dzugasová 1998, PMID 9799363). Strain S288c. Condition: cells grown to mid log phase in synthetic medium lacking inositol / choline (derepressing conditions). Genes positively regulated (1):
PGS1

Microarray analysis - WT vs TF Deletion (indirect evidence; Reimand 2010, PMID 20385592). Strain BY4741; S288C; R1158. Condition: Standard YPD conditions Dataset ewxtracted from The Longhorn Array Database (LAD). Transcription factor gene deletion. Genes negatively regulated (134):
YSW1, EHT1, YBR178W, MBA1, SLM6, PHO89, BUD3, CTO1, SNT1, THI13, UGX2, YDL158C, CYK3, NUR1, CBS1, PST2, LYS14, TGL2, RRG1, SLU7, UBC13, NBP2, RAD9, YDR290W, MUS81,
UBA2, YDR401W, SIP1, UTR5, YEA6, SPC25, YAT2, ICL1, RPS24A, YER135C, YER137C, CCA1, RAD3, BLM10, YFL006W, YFR057W, SUT1, SEH1, YGL088W, MIG1, CGR1, COG7, CDH1, ERG26, YGR017W,
RSC1, PEF1, HSV2, YGR226C, YGR273C, SPL2, LAM1, REC104, MTG2, BNR1, BMT5, HOP1, YIL055C, DAL4, DAL3, YIR042C, VTH2, RCY1, GON7, KRE9, NCA3, PRM10, MAD3, GPI14, TMA22,
POL32, YMR1, NNK1, APE1, YKL097C, CSE4, TUL1, RQT4, DBP7, KAE1, YLL054C, RIX7, BOS1, ACE2, UPS2, VTA1, TRM12, CLU1, ATG16, MER1, YNL205C, YNL170W, YNL105W, YNL013C, IDP3,
NOG2, SKM1, YOL107W, PSH1, PSK2, CMR2, VAM3, IAH1, PET123, HEM15, YOR333C, TYW1, RRD2, CLB2, AOS1, MLC2, YPR195C, YPR196W, CNE1, MAK16, ROX3, RRT1, PSY4, FUI1, FMT1,
POA1, CDS1, DPB11, IML2, NET1, BIT61, SDH9, NUP192, YFL013W-A

Microarray analysis - WT vs TF Deletion (indirect evidence; Reimand 2010, PMID 20385592). Strain BY4741; S288C; R1158. Condition: Standard YPD conditions Dataset ewxtracted from The Longhorn Array Database (LAD). Transcription factor gene deletion. Genes positively regulated (70):
PGS1, MAK31, RRT12, SHR3, RAM1, VAM6, PRM7, YDR048C, CTH1, SRB7, RPN9, ANP1, JHD1, PRS2, HXT10, HIS2, SAP155, SAE2, NQM1, YGR064W, ESP1, MVB12, LSC2, YLF2, CIC1,
GAR1, RTT107, TMA108, INP51, CHS6, MHO1, ABM1, BAT2, COS5, SPE1, FAS1, SHE2, STB6, HFL1, BET3, SSL1, OSW2, YLR177W, REC102, MSN2, PAI3, YMR194C-A, YMR206W, RNH1, PPN2,
APC1, MLS1, YNL092W, SNN1, YNR014W, PDR18, INO4, AKR2, MCT1, PHR1, MOT1, SWI1, YPR071W, NCA2, KRE6, BDH2, FRT2, ACH1, YBR012C, MHP1

Microarray analysis - wt vs TF mutant (indirect evidence; Chumnanpuen 2013, PMID 24456840). Strain S288c. Condition: Steady-state aerobic chemostat 30.C. Genes positively regulated (312):
PHO5, ALG1, NPL4, EHT1, FZO1, MSI1, TDP1, SPO23, VBA2, HMLALPHA1, MGR1, PDI1, BPH1, MATALPHA1, SSK22, FIG2, AAD3, AAD4, UFD2, PCL9, DLD1, GLT1, MSH5, RGT2, ARF2,
RPN6, THI3, VAM6, RPL31A, SIT4, PRM7, BAP3, SPO71, INO2, ECM18, SAC6, ENT5, NUP42, SPR28, HSP78, PEX10, CCC2, ZIP1, BFR2, DIT2, DIT1, RPN9, GPI17, UGO1, IZH1,
ITR1, SAM2, LPP1, YRF1-1, HAT2, AFG1, UTR2, AFG3, CHO1, SAH1, MOT2, PTC2, MET6, MAM1, DNF1, YRF1-2, ALR2, EMP47, ACT1, GAT1, MDJ1, RPN11, RET2, HFM1, SAP4,
SPO74, PMR1, INO80, SEC27, MON1, COQ8, VPS45, GUP1, HNM1, PYC1, RPT6, HEM2, PDR1, SCL1, NMA2, MSB2, MSP1, PCP1, SPT6, RPS23A, CYS4, CHO2, CRH1, RTA1, PHB2,
SDA1, RAD2, YTA7, SLH1, PXR1, YRF1-3, CBP2, VMR1, SPO11, OPI1, SPO13, ARG4, CUP1-1, CUP1-2, RSC30, HTD2, MSR1, CTM1, EPT1, REC104, DNA2, IMD2, SLN1, QDR1, RPI1,
SEC24, RNR3, SYG1, NOT3, SSM4, PDR11, MPH1, FLO11, PAU1, MNN5, VPS35, INO1, RPA34, SFH5, BCK1, SSC1, NTA1, OPI3, MOG1, URA8, ADO1, HIR3, DAN4, FRE2, UBA1,
ADD66, FAS1, COY1, MCD4, YJU2, LHS1, MPE1, PAN3, TRK2, BET3, DRE2, JLP1, SSA2, GAT3, UBR2, MLH2, RIC1, SIC1, XDJ1, ICT1, CKI1, MAS1, APS1, MDL1, MMR1,
PBA1, BNA5, THI7, HSP60, LCB5, NNT1, IMH1, PEX30, CHS5, SEC61, NAM2, SPP382, CRN1, SEC39, YRF1-4, YRF1-5, ERO1, DAK1, HUG1, RSE1, SRC1, TSA1, UBX2, RSF1, STV1,
MOT3, YTA12, ECM5, RGM1, HSC82, RAD14, SCJ1, BCH1, RNT1, RIT1, DSS1, YME2, FKS3, YRF1-6, PEX6, SEC21, LYP1, FOL1, RAD50, CWC25, ZWF1, DUG3, UBP10, APC1, PSD1,
AAH1, NAM9, CPT1, NRK1, FAR11, TOM70, APP1, TOP2, SAL1, NIS1, MSK1, AQR1, YIP3, SAM50, VPS27, URK1, ACC1, ABZ1, AGA1, DSE4, AAD15, BDS1, HXT11, BSC6, SMF1,
RPS19A, AUS1, HST3, SMP3, PDR5, SEY1, YRM1, NOC2, RPB10, MGM1, CLP1, RPT4, DSE3, TPO4, FAA1, PMT3, KRE5, TYE7, REV1, GPB1, PHR1, YRF1-7, SAM3, THI21, FAS2,
NEW1, MF(ALPHA)1, BEM4, ATG5, GDE1, MSD1, EEB1, YDC1, VPS16, SMA1, SKS1, ATG11, FHL1, COG4, RPS23B, MEP3, JIP5, ARR2, SRO77, BOI1, PET112, KTI11, PIM1, PDR3, COQ1,
CDS1, SCO1, NRG2, TAT1, SRS2, JEM1, UBX6, NSP1, KAR2, BET4, LYS21, HXT12

Microarray analysis - wt vs TF mutant (indirect evidence; Chumnanpuen 2013, PMID 24456840). Strain S288c. Condition: Steady-state aerobic chemostat 30.C. Genes negatively regulated (254):
MRPL36, MRPS9, TBS1, MED8, DER1, KTR3, ATG12, MRPS5, MRPL37, MRPL27, SPS22, MRPL32, CIT2, SLM5, BUD5, IMG1, IMG2, SOL2, GYP7, MRPL11, NUS1, RDI1, HNT1, MSS2, QRI7,
RXT3, FAD1, MTF2, SLM3, ERP3, RSM10, PAA1, MRPL1, MSS116, CBS2, MRPL7, MSW1, MHR1, MRPS28, BCS1, ARH1, SHE9, MRP20, CYM1, PPM1, MRPL28, RSM28, PLM2, EMI2, EUG1,
FPR2, STL1, PAD1, HXT13, RML2, ISD11, RSM18, UBP5, ADK2, SNO3, DAK2, RPO41, CAK1, COG1, MDM34, SIP2, GTS1, CUP2, MRF1, RSM23, CWC23, SCS3, RMD9, NBP35, MNP1,
ERV1, ACB1, SPR3, COX18, MRPL25, TOM20, MRP13, ASK10, SHY1, PEX4, NAT2, MRPS35, MSM1, CBP4, TIM13, MRPL9, PET54, HSV2, NAS6, MTM1, HUA1, ARN1, MRP4, TIM10, DIA4,
RRF1, COX23, MRPL6, MTG2, SGA1, RSM25, SPO22, MAM33, MGA2, ATP12, RFA3, RPB4, MRPL49, MAD3, POL31, CDC8, YUH1, RSM26, RSM7, MNS1, MCM22, MCH2, CBT1, MIA40, MST1,
ACP1, STE3, MRPL38, MRP49, RSM22, MRPL31, VPH2, CYT2, SRX1, YET1, MDM35, NFU1, HCS1, CCE1, MRP17, OSH6, MRPL13, PAM17, HBS1, MRPL20, UBP11, MHT1, FRE6, HIF1, DNM1,
PAU23, APC9, SLS1, VTA1, MSS51, QRI5, CPR6, ECM22, TOP3, LIP2, PDR8, ACO1, CDA1, MRPL15, VID22, REH1, PRE8, YML6, MIX17, FMS1, MSS1, PEX12, FET3, SAM37, MRPS8,
ADD37, MRPL24, ABZ2, SNO2, ATP11, RFA2, MRPS18, CUS2, MRPL10, TEX1, MRPL17, PEX17, MRPL19, MRPL22, SWS2, TPM1, MTQ1, NCE103, LST8, MRP7, PET8, ATP23, MRPL50, SOL1, RSM19,
PET494, MSO1, HXT17, ENB1, HPF1, RRI2, SKM1, TPT1, COQ3, SDH5, NTG2, MSE1, IFM1, TLG2, HRD1, CRC1, IAH1, MRPL23, PET123, PEX27, MGE1, HNT3, PNT1, MPD1, PYK2,
MSC6, HAP5, MDL2, OXR1, MRPL40, COX10, PRP46, COX11, MRP51, MGR2, MSY1, UBP16, GRX5, LGE1, ARL3, ISM1, SUV3, SRO7, MSF1, ISA2, YTH1, MSS18, MRP2, NTG1, MRP21,
MRPL16, APL3, TCM62, MRPL8

RNA-seq analysis - WT vs TF Deletion (indirect evidence; Zhu 2015, PMID 26245832). Strain SK1. Condition: Cells from a stationary culture in YPD medium were inoculated into fresh YPD medium to a final concentration equivalent to an A 600 of 0.25, and grown at 30 °C for 12 h. Genes positively regulated (527):
SEO1, IRA1, YSW1, RPB5, PEX32, SEC66, SMY2, EHT1, DTR1, YBR184W, FTH1, AME1, YBP1, MRPS5, RIF1, PAF1, YBR287W, BSD2, PHO89, SPB1, SPS22, ATG22, CDC10, MRPL32, SRD1,
HSP30, RRT12, PWP2, AHC2, CDC39, CDC50, YCR101C, MPH2, GCS1, HBT1, FMP45, NUS1, ARF1, YDL186W, INH1, NRP1, DHH1, CLB3, SAS10, NOP14, UBP1, IWR1, YDL114W, SUB2, SYO1,
MBP1, KNH1, MPS1, RPN4, CDC7, NOP1, APC11, FAL1, SES1, YDR029W, ENA5, YDR042C, MAK21, TMN2, KGD2, NUM1, SAC3, CDC37, SEC7, RSM24, NGG1, ATC1, CAB5, ADR1, SPR28,
HTA1, SIR4, RTN1, DON1, YDR274C, PHM6, MHR1, BFR2, OMS1, HIM1, YFT2, YSP2, GPI8, HXT7, HXT6, HXT3, SVF1, ESF1, CTS2, RGA2, GPI17, ECM11, UTP6, PPN1, RMT2,
PRP3, IZH1, ITR1, SAM2, EMI1, SLF1, SPS2, SPS1, KRE28, YDR541C, YEL073C, CIN8, UTR2, VMA3, YEL023C, MNN1, TMA20, SEC3, NTF2, PRE1, CHO1, KRE29, SAH1, RSM18, GPP2,
VTC1, SER3, LDM1, MET6, PRS2, UBC6, SSA4, MAM1, SPR6, YCK3, COM2, GLC7, SPT2, DNF1, ISC10, FMP10, YFL064C, FET5, YFL040W, RPL22B, EPL1, HSP12, YFL012W, HXT10, PES4,
RRT5, CDC26, IRC7, YPS5, ZRT1, BRR6, RTF1, YGL230C, CLG1, SKI8, ROK1, SPO74, SUT1, TIP20, YGL138C, PRP43, TOS8, HNM1, OLE1, HEM2, YGL039W, HOP2, BIL2, PMC1, POP6,
ORM1, FMP48, SPR3, GID10, ENV11, NNF2, BTN2, GPC1, CHO2, NSR1, MRPS35, HGH1, SER2, PHO81, BRF1, ENO1, EFG1, YGR273C, TAF1, PXR1, BGL2, ERV29, COS8, GUT1, YHL012W,
PRS3, ETP1, NEM1, RPL27A, ARG4, FSH1, COX6, CIC1, CUP1-2, HTD2, YNG2, HXT4, EPT1, SPL2, SPS100, CHS7, KEL1, SSP1, PFS1, RIX1, BNR1, SLN1, NDC80, REV7, SLM1,
SGA1, UTP25, NEO1, DJP1, DSN1, GAT4, MGA2, YPS6, YJL213W, RBH1, PIR5, INO1, SAP185, VTC4, SYS1, MHO1, SPC1, BFA1, OPI3, MOG1, IME1, LIH1, ILM1, URA1, YKT6,
HYM1, PXA2, FAS1, STE3, EBP2, PIR3, SRP102, CTK1, RCI50, KTI12, HAP4, BUD2, RRP14, DHR2, MSN4, TMA19, SPC42, NFU1, PUT3, ECM9, YKR015C, RQT4, DID2, TRZ1, DAD2,
RRT7, HSP104, SPA2, SOF1, DRS1, SPO75, ORC3, YLR012C, YEH2, STU2, MLO50, OSW2, PER33, SND2, RFU1, EMP70, ZRT2, CKI1, CBF5, SWI6, ATG26, NOP56, CLB4, CPR6, UTP13,
ADY4, IRC20, YEF3, DCS1, EXG1, CDA1, CDA2, CDC3, SFH1, SGD1, SPO77, GAS2, ROM2, ELO3, BLS1, TSR2, FMP27, YLR460C, ERO1, MSC1, PHO84, UTP14, MFT1, PRM6, YMD8,
CDC5, PLB2, HXT2, CLU1, SPO20, RSF1, IOC4, TVP18, ABF2, SEC14, YMR084W, YMR085W, UTP15, MUB1, ASI1, STO1, SAS2, GAT2, MRPS17, ROT1, INP1, RRP5, RNT1, COX7, URA10,
RCE1, LIP1, ADE4, SCW10, PSE1, NIP1, HXT14, MCK1, BNI1, PEX17, SPS18, GCR2, CHS1, KAR1, PSD1, NSG2, CUZ1, YCK2, RPC31, CPT1, TOM70, YPT53, APJ1, VAC7, YIP3,
BDP1, GPI15, YNL034W, YNL033W, HHF2, YNL018C, PBI2, ACC1, SSK2, SOL1, COQ2, BRE5, NOG2, HOL1, DSE4, PPM2, GAS4, INO4, NDJ1, ITR2, IZH4, SPO21, IRA2, YOL024W, IRC10,
RCL1, IZH2, CIN5, VHS3, RPL3, SGO1, RTS2, BUD21, YOR097C, BAG7, MDM32, RPB2, MPC54, GAC1, SPR1, TOA1, NOC2, PTP2, SPR2, AIM41, RCN2, MGE1, SSP2, PUS7, APC5,
NAT5, SEC63, OSW1, RPN8, YTM1, RRP36, YOR292C, MUM3, RRG7, NOP58, SPS4, FAA1, YOR338W, UBC11, RPA43, VTS1, MRS6, NDD1, FAS2, ALG5, RSA1, RTT10, CTI6, CBC2, REV3,
SET6, ATG5, GIP3, SPO19, NAN1, NOG1, SEN54, ATP4, YPL071C, SUR1, SRL4, SMA1, ECM23, AEP3, PDH1, CMR3, ATP20, YPR027C, GLN1, THP3, YPR078C, FHL1, RPC40, MRD1, RRP9,
NCE102, SUE1, RPC82, DRS2, LDS1, PSK1, FUN14, EFB1, ATP1, BRN1, NUP170, SSA3, CMC2, PTC3, SAS3, PIN4, ERD2, URA7, SHE1, GPI18, UGA2, HHF1, GAL7, CDS1, HMT1,
ATP3, GIP1, CNM1, HSP26, ECM8, ECM33, YBR085C-A, UTP18, TDH1, UBX6, YJL043W, LOH1, IRC18, YDR182W-A, YGR109W-B, RUF5-2, SNR189, GIP2, MIP6, YOR343W-B, SNR32, SNR46, YGR161W-C, YGR174W-A, YDR524W-C,
YHR054C-B, YJR107C-A

RNA-seq analysis - WT vs TF Deletion (indirect evidence; Zhu 2015, PMID 26245832). Strain SK1. Condition: Cells were grown in YPA for 13.5–14 hr at 30°, harvested, resuspended in 2% potassium acetate, and sporulated at 30°. Then, 15 OD600 units of cells were collected at 4 hr in meiosis for RNAseq. Transcription factor gene deletion. Genes positively regulated (527):
SEO1, IRA1, YSW1, RPB5, PEX32, SEC66, SMY2, EHT1, DTR1, YBR184W, FTH1, AME1, YBP1, MRPS5, RIF1, PAF1, YBR287W, BSD2, PHO89, SPB1, SPS22, ATG22, CDC10, MRPL32, SRD1,
HSP30, RRT12, PWP2, AHC2, CDC39, CDC50, YCR101C, MPH2, GCS1, HBT1, FMP45, NUS1, ARF1, YDL186W, INH1, NRP1, DHH1, CLB3, SAS10, NOP14, UBP1, IWR1, YDL114W, SUB2, SYO1,
MBP1, KNH1, MPS1, RPN4, CDC7, NOP1, APC11, FAL1, SES1, YDR029W, ENA5, YDR042C, MAK21, TMN2, KGD2, NUM1, SAC3, CDC37, SEC7, RSM24, NGG1, ATC1, CAB5, ADR1, SPR28,
HTA1, SIR4, RTN1, DON1, YDR274C, PHM6, MHR1, BFR2, OMS1, HIM1, YFT2, YSP2, GPI8, HXT7, HXT6, HXT3, SVF1, ESF1, CTS2, RGA2, GPI17, ECM11, UTP6, PPN1, RMT2,
PRP3, IZH1, ITR1, SAM2, EMI1, SLF1, SPS2, SPS1, KRE28, YDR541C, YEL073C, CIN8, UTR2, VMA3, YEL023C, MNN1, TMA20, SEC3, NTF2, PRE1, CHO1, KRE29, SAH1, RSM18, GPP2,
VTC1, SER3, LDM1, MET6, PRS2, UBC6, SSA4, MAM1, SPR6, YCK3, COM2, GLC7, SPT2, DNF1, ISC10, FMP10, YFL064C, FET5, YFL040W, RPL22B, EPL1, HSP12, YFL012W, HXT10, PES4,
RRT5, CDC26, IRC7, YPS5, ZRT1, BRR6, RTF1, YGL230C, CLG1, SKI8, ROK1, SPO74, SUT1, TIP20, YGL138C, PRP43, TOS8, HNM1, OLE1, HEM2, YGL039W, HOP2, BIL2, PMC1, POP6,
ORM1, FMP48, SPR3, GID10, ENV11, NNF2, BTN2, GPC1, CHO2, NSR1, MRPS35, HGH1, SER2, PHO81, BRF1, ENO1, EFG1, YGR273C, TAF1, PXR1, BGL2, ERV29, COS8, GUT1, YHL012W,
PRS3, ETP1, NEM1, RPL27A, ARG4, FSH1, COX6, CIC1, CUP1-2, HTD2, YNG2, HXT4, EPT1, SPL2, SPS100, CHS7, KEL1, SSP1, PFS1, RIX1, BNR1, SLN1, NDC80, REV7, SLM1,
SGA1, UTP25, NEO1, DJP1, DSN1, GAT4, MGA2, YPS6, YJL213W, RBH1, PIR5, INO1, SAP185, VTC4, SYS1, MHO1, SPC1, BFA1, OPI3, MOG1, IME1, LIH1, ILM1, URA1, YKT6,
HYM1, PXA2, FAS1, STE3, EBP2, PIR3, SRP102, CTK1, RCI50, KTI12, HAP4, BUD2, RRP14, DHR2, MSN4, TMA19, SPC42, NFU1, PUT3, ECM9, YKR015C, RQT4, DID2, TRZ1, DAD2,
RRT7, HSP104, SPA2, SOF1, DRS1, SPO75, ORC3, YLR012C, YEH2, STU2, MLO50, OSW2, PER33, SND2, RFU1, EMP70, ZRT2, CKI1, CBF5, SWI6, ATG26, NOP56, CLB4, CPR6, UTP13,
ADY4, IRC20, YEF3, DCS1, EXG1, CDA1, CDA2, CDC3, SFH1, SGD1, SPO77, GAS2, ROM2, ELO3, BLS1, TSR2, FMP27, YLR460C, ERO1, MSC1, PHO84, UTP14, MFT1, PRM6, YMD8,
CDC5, PLB2, HXT2, CLU1, SPO20, RSF1, IOC4, TVP18, ABF2, SEC14, YMR084W, YMR085W, UTP15, MUB1, ASI1, STO1, SAS2, GAT2, MRPS17, ROT1, INP1, RRP5, RNT1, COX7, URA10,
RCE1, LIP1, ADE4, SCW10, PSE1, NIP1, HXT14, MCK1, BNI1, PEX17, SPS18, GCR2, CHS1, KAR1, PSD1, NSG2, CUZ1, YCK2, RPC31, CPT1, TOM70, YPT53, APJ1, VAC7, YIP3,
BDP1, GPI15, YNL034W, YNL033W, HHF2, YNL018C, PBI2, ACC1, SSK2, SOL1, COQ2, BRE5, NOG2, HOL1, DSE4, PPM2, GAS4, INO4, NDJ1, ITR2, IZH4, SPO21, IRA2, YOL024W, IRC10,
RCL1, IZH2, CIN5, VHS3, RPL3, SGO1, RTS2, BUD21, YOR097C, BAG7, MDM32, RPB2, MPC54, GAC1, SPR1, TOA1, NOC2, PTP2, SPR2, AIM41, RCN2, MGE1, SSP2, PUS7, APC5,
NAT5, SEC63, OSW1, RPN8, YTM1, RRP36, YOR292C, MUM3, RRG7, NOP58, SPS4, FAA1, YOR338W, UBC11, RPA43, VTS1, MRS6, NDD1, FAS2, ALG5, RSA1, RTT10, CTI6, CBC2, REV3,
SET6, ATG5, GIP3, SPO19, NAN1, NOG1, SEN54, ATP4, YPL071C, SUR1, SRL4, SMA1, ECM23, AEP3, PDH1, CMR3, ATP20, YPR027C, GLN1, THP3, YPR078C, FHL1, RPC40, MRD1, RRP9,
NCE102, SUE1, RPC82, DRS2, LDS1, PSK1, FUN14, EFB1, ATP1, BRN1, NUP170, SSA3, CMC2, PTC3, SAS3, PIN4, ERD2, URA7, SHE1, GPI18, UGA2, HHF1, GAL7, CDS1, HMT1,
ATP3, GIP1, CNM1, HSP26, ECM8, ECM33, YBR085C-A, UTP18, TDH1, UBX6, YJL043W, LOH1, IRC18, YDR182W-A, YGR109W-B, RUF5-2, SNR189, GIP2, MIP6, YOR343W-B, SNR32, SNR46, YGR161W-C, YGR174W-A, YDR524W-C,
YHR054C-B, YJR107C-A

RNA-seq analysis - WT vs TF Deletion (indirect evidence; Zhu 2015, PMID 26245832). Strain SK1. Condition: Cells from a stationary culture in YPD medium were inoculated into fresh YPD medium to a final concentration equivalent to an A 600 of 0.25, and grown at 30 °C for 12 h. Genes negatively regulated (479):
YAL065C, YAL064W-B, FLO9, NHP6B, AIM3, RAD16, TEF2, TPS1, ARA1, UMP1, GDT1, MCM7, DUR12, SDS24, PCS60, SWC5, THI2, ISW1, DUT1, BIT2, APE3, SNF5, PCA1, FYV5, MIC10,
MGR1, PDI1, YCL042W, GLK1, GID7, LSB5, RNQ1, LEU2, NFS1, ILV6, STP22, BUD23, RSC6, YIH1, TAH1, TVS1, SOL2, ERS1, FUB1, PTC6, ABP1, GUD1, MFG1, PTP1, SEC31,
DLD2, DLD1, YDL159W-A, YDL144C, CCT4, RGT2, PCL2, CDC48, PMT1, NDE2, VAM6, RAD59, BSC1, YDL012C, NTH1, GCV1, HEM13, FMP16, TPS2, UBC13, GRX3, SAN1, CPR1, RPA14, HSP42,
HMO1, NUP42, COQ4, LYS4, YDR239C, GIC2, SKP1, YDR344C, TRR1, BCP1, RVS167, ADE8, YDR444W, TSA2, MRPL28, PHO8, VPS3, SMT3, GRH1, DLD3, PRB1, PCM1, AFG1, FRD1, GLY1,
UTR4, HYP2, MCM3, PMI40, TIR1, AFG3, SPC25, ISC1, PIC2, HMF1, ARG56, YER084W, RAD51, SCS2, LSM5, YER152C, OXA1, BMH1, PDA1, FAU1, YFL067W, ZNF1, HAC1, GAT1, IGD1,
YFR018C, FAB1, ATG18, LSB3, CDC14, PTR3, MET10, IRC5, BNA6, NIF3, SIP2, CEG1, RPS2, SRM1, SCY1, HSF1, NPY1, PUS2, PGD1, STT3, ALK1, LEU1, ERG26, UGA1, YGR035C,
UFD1, DBF2, ERG1, RNR4, SNG1, ADE3, YGR210C, AZR1, YHB1, YGR237C, YAP1802, GCN5, GOS1, OCA5, SNF6, RIM4, AIM17, YHL008C, MRP4, ERG11, YSC84, DED81, ERC1, MSC7, NCP1,
ERG7, GEP4, KIC1, APE4, REC104, PEX18, GND1, YHR210C, FLO5, CCT2, CSM2, FKH1, PRM5, COX5B, SEC24, YIL108W, MOB1, XBP1, AIM19, SNP1, VHR1, MET30, CBR1, PKP1, GVP36,
BCY1, TIM44, PDR11, TIR3, PAN1, EGH1, DAL4, IRC24, PAU1, HXT9, RPS14B, VPS35, LCB3, MRS3, RPE1, GSH1, MET3, TES1, MDE1, ANB1, CYC1, YJR056C, TMH11, SOD1, RSM7,
YJR115W, STR2, IML1, DAL5, LOT5, NNR2, MCR1, AVT3, RPC25, ABF1, APE1, SRX1, HOT13, ANR2, AIM26, MAE1, TCD2, TOF2, PRY2, DAL80, SPC34, UIP5, PLN1, NAP1, FMP46,
KTR2, CCP1, SRL3, RPL40B, FLO10, MMP1, HSU1, SSA2, HIF1, COX19, RTT109, YLR001C, AAT2, MLH2, NFG1, TRX1, XYL2, SIC1, ALT1, GIS3, IOC2, MIM2, ACE2, USB1, RKM5,
RRN5, MAS1, SHH4, IDP2, TFS1, TOS4, HRD3, ECM22, TOP3, THI7, HAP1, RSO55, ECM38, MET17, ACO1, SPH1, REC102, VRP1, RPL26A, TAL1, ATG33, AFG2, CRN1, CAR2, LSM3,
NDI1, TAF8, CAC2, CUE4, TAF13, CFF1, HMG1, USA1, UBX2, YMR027W, CCS1, ARG80, MCM1, FET3, ARG7, AVO2, ADH3, ILV2, ADE17, NCW1, NDE1, DDR48, CEF1, FSH2, HOR7,
YMR262W, CUE1, DSK2, FCP1, LCB1, KRE1, VNX1, RFA2, ZIM17, RPL18B, CLA4, RFC3, CAF40, MET2, TEX1, NRD1, ZWF1, RAP1, YNL208W, NNR1, MDG1, DMA2, LEU4, PHO23, TPM1,
YNL058C, IDH1, FAP1, PET8, SWM2, VPS27, YNR014W, SMM1, RCF2, BUD17, MRPS12, LYS9, POP2, AIF1, GRE2, MDY2, NBA1, GPD2, THI20, PEX15, RPS15, MIM1, DIS3, TOS7, RPB11,
NUP1, CRC1, LEU9, IDH2, RUP1, ISN1, PUP1, HIS3, WTM1, DFR1, FSF1, SFG1, VMA4, TEA1, TFB6, CIR2, PRE10, NUD1, ALD4, FDH1, YOR389W, DIM1, YPL247C, SSO1, USV1,
NAB3, CUP9, OYE3, DAP1, MEX67, SVS1, CAR1, FMP30, ELP4, YPL088W, YPL077C, ALD6, LCL1, CAM1, PHO85, RMI1, MET12, HST2, LSP1, AIM45, YPR015C, MCM4, EAF3, SRO7, RPL43A,
ATG11, OPY2, ASR1, SCD6, MET16, SMX3, GDB1, QCR2, GDH3, BDH2, CNE1, OAF1, GCV3, PTA1, ERV46, CYC3, PMT2, CCR4, ATS1, DEP1, CYS3, SSA1, YAT1, FLO1, YAR068W,
MAP2, PTH2, ECM13, RRN6, FMT1, SCT1, NTH2, IPP1, CHS2, RFS1, SEC18, TEC1, ARG3, ALY2, IML2, SDH9, VPS53, COQ21, IMP21, YER053C-A, YAR010C, LYS21, NME1, LSR1, SUF1,
YPR158W-A, YNCG0031W, YCL048W-A, YER145C-A

RNA-seq analysis - WT vs TF Deletion (indirect evidence; Zhu 2015, PMID 26245832). Strain SK1. Condition: Cells were grown in YPA for 13.5–14 hr at 30°, harvested, resuspended in 2% potassium acetate, and sporulated at 30°. Then, 15 OD600 units of cells were collected at 4 hr in meiosis for RNAseq. Transcription factor gene deletion. Genes negatively regulated (479):
YAL065C, YAL064W-B, FLO9, NHP6B, AIM3, RAD16, TEF2, TPS1, ARA1, UMP1, GDT1, MCM7, DUR12, SDS24, PCS60, SWC5, THI2, ISW1, DUT1, BIT2, APE3, SNF5, PCA1, FYV5, MIC10,
MGR1, PDI1, YCL042W, GLK1, GID7, LSB5, RNQ1, LEU2, NFS1, ILV6, STP22, BUD23, RSC6, YIH1, TAH1, TVS1, SOL2, ERS1, FUB1, PTC6, ABP1, GUD1, MFG1, PTP1, SEC31,
DLD2, DLD1, YDL159W-A, YDL144C, CCT4, RGT2, PCL2, CDC48, PMT1, NDE2, VAM6, RAD59, BSC1, YDL012C, NTH1, GCV1, HEM13, FMP16, TPS2, UBC13, GRX3, SAN1, CPR1, RPA14, HSP42,
HMO1, NUP42, COQ4, LYS4, YDR239C, GIC2, SKP1, YDR344C, TRR1, BCP1, RVS167, ADE8, YDR444W, TSA2, MRPL28, PHO8, VPS3, SMT3, GRH1, DLD3, PRB1, PCM1, AFG1, FRD1, GLY1,
UTR4, HYP2, MCM3, PMI40, TIR1, AFG3, SPC25, ISC1, PIC2, HMF1, ARG56, YER084W, RAD51, SCS2, LSM5, YER152C, OXA1, BMH1, PDA1, FAU1, YFL067W, ZNF1, HAC1, GAT1, IGD1,
YFR018C, FAB1, ATG18, LSB3, CDC14, PTR3, MET10, IRC5, BNA6, NIF3, SIP2, CEG1, RPS2, SRM1, SCY1, HSF1, NPY1, PUS2, PGD1, STT3, ALK1, LEU1, ERG26, UGA1, YGR035C,
UFD1, DBF2, ERG1, RNR4, SNG1, ADE3, YGR210C, AZR1, YHB1, YGR237C, YAP1802, GCN5, GOS1, OCA5, SNF6, RIM4, AIM17, YHL008C, MRP4, ERG11, YSC84, DED81, ERC1, MSC7, NCP1,
ERG7, GEP4, KIC1, APE4, REC104, PEX18, GND1, YHR210C, FLO5, CCT2, CSM2, FKH1, PRM5, COX5B, SEC24, YIL108W, MOB1, XBP1, AIM19, SNP1, VHR1, MET30, CBR1, PKP1, GVP36,
BCY1, TIM44, PDR11, TIR3, PAN1, EGH1, DAL4, IRC24, PAU1, HXT9, RPS14B, VPS35, LCB3, MRS3, RPE1, GSH1, MET3, TES1, MDE1, ANB1, CYC1, YJR056C, TMH11, SOD1, RSM7,
YJR115W, STR2, IML1, DAL5, LOT5, NNR2, MCR1, AVT3, RPC25, ABF1, APE1, SRX1, HOT13, ANR2, AIM26, MAE1, TCD2, TOF2, PRY2, DAL80, SPC34, UIP5, PLN1, NAP1, FMP46,
KTR2, CCP1, SRL3, RPL40B, FLO10, MMP1, HSU1, SSA2, HIF1, COX19, RTT109, YLR001C, AAT2, MLH2, NFG1, TRX1, XYL2, SIC1, ALT1, GIS3, IOC2, MIM2, ACE2, USB1, RKM5,
RRN5, MAS1, SHH4, IDP2, TFS1, TOS4, HRD3, ECM22, TOP3, THI7, HAP1, RSO55, ECM38, MET17, ACO1, SPH1, REC102, VRP1, RPL26A, TAL1, ATG33, AFG2, CRN1, CAR2, LSM3,
NDI1, TAF8, CAC2, CUE4, TAF13, CFF1, HMG1, USA1, UBX2, YMR027W, CCS1, ARG80, MCM1, FET3, ARG7, AVO2, ADH3, ILV2, ADE17, NCW1, NDE1, DDR48, CEF1, FSH2, HOR7,
YMR262W, CUE1, DSK2, FCP1, LCB1, KRE1, VNX1, RFA2, ZIM17, RPL18B, CLA4, RFC3, CAF40, MET2, TEX1, NRD1, ZWF1, RAP1, YNL208W, NNR1, MDG1, DMA2, LEU4, PHO23, TPM1,
YNL058C, IDH1, FAP1, PET8, SWM2, VPS27, YNR014W, SMM1, RCF2, BUD17, MRPS12, LYS9, POP2, AIF1, GRE2, MDY2, NBA1, GPD2, THI20, PEX15, RPS15, MIM1, DIS3, TOS7, RPB11,
NUP1, CRC1, LEU9, IDH2, RUP1, ISN1, PUP1, HIS3, WTM1, DFR1, FSF1, SFG1, VMA4, TEA1, TFB6, CIR2, PRE10, NUD1, ALD4, FDH1, YOR389W, DIM1, YPL247C, SSO1, USV1,
NAB3, CUP9, OYE3, DAP1, MEX67, SVS1, CAR1, FMP30, ELP4, YPL088W, YPL077C, ALD6, LCL1, CAM1, PHO85, RMI1, MET12, HST2, LSP1, AIM45, YPR015C, MCM4, EAF3, SRO7, RPL43A,
ATG11, OPY2, ASR1, SCD6, MET16, SMX3, GDB1, QCR2, GDH3, BDH2, CNE1, OAF1, GCV3, PTA1, ERV46, CYC3, PMT2, CCR4, ATS1, DEP1, CYS3, SSA1, YAT1, FLO1, YAR068W,
MAP2, PTH2, ECM13, RRN6, FMT1, SCT1, NTH2, IPP1, CHS2, RFS1, SEC18, TEC1, ARG3, ALY2, IML2, SDH9, VPS53, COQ21, IMP21, YER053C-A, YAR010C, LYS21, NME1, LSR1, SUF1,
YPR158W-A, YNCG0031W, YCL048W-A, YER145C-A

Systematic name: YOL108C
Product: Ino4p
